Induction of Endothelial Autophagy and Its Role in the Development of Atherosclerosis
The Induction of Endothelial Autophagy and Its Role in the Development of Atherosclerosis. Yunqing Hua, et al. Front Cardiovasc Med. 2022;9:831847. PMC8983858, F2

Disturbed shear stress activates ECs and inhibits autophagy. Shear stress inhibits AMPKα and activates mTOR, two classical “autophagy switches,” to inhibit autophagy. Glycocalyxin acts as the first pass-through sensor in the face of shear stress, converting mechanical signals into physiological signals, which are then passed on through ion channels, caveolae, and integrins, amongst others (). Shear stress regulates endothelial cell behavior through GPCR and the mechano-sensing complex formed by VE-cadherin and VEGFR-2/VEGFR3, which stimulate PI3K/AKT signaling and activate integrins in an “outside-in” manner, leading to the cis-activation of GTPases and the regulation of the expression of various transcription factors (). This leads to the cis-activation of GTPases and promotes the expression of transcription factors. In addition, stimulated VE-cadherin and VEGFR2/VEGFR3 form a mechano-sensing complex that transmits signals to neighboring cells. At the same time, Ca2+ is stored in the endoplasmic reticulum via IP3R by the PLCβ/PIP2/IP3 signaling pathway in response to perturbed shear stress. Activation of non-selective cation channels such as TRPV4 and leads to the influx of more Ca2+ and hyperpolarizes the membrane. At the same time, shear stress regulates platelet behavior by inducing the release of P-selectin and vWF from WPBs (). AMPK, AMP-activated protein kinase; mTOR, mammalian target of rapamycin; GPCR, G protein-coupled receptors; VEGFR, vascular endothelial growth factor receptor; PI3K, phosphatidyl inositol 3 kinase; IP3R, inositol trisphosphate receptor; PLCβ, Phospholipase C Beta 3; PIP2, phosphati-dylinositol-4,5-bisphosphate; IP3, inositol triphosphate; TRPV4, transient receptor potential; , Ca2+-sensitive K channels; WPBs, Weibel-Palade bodies; vWF, von Willebrand factor.

Possible Homo sapiens genes, matched automatically to the figure's text: MTOR, TRPV4, CA1, VWF, KLF2, RHO, PDK1, CDH5, PECAM1
